Caption: Biotransformation of Tyr to DOPA (1), which is catalyzed by mouse tyrosine hydroxylase and requires molecular oxygen and the cofactor MH4. The schematic also illustrates the MH4 recycling pathway (marked in gray). PCD converts the intermediate to dihydromonapterin (MH2), which is then reduced back to MH4 by DHMR using NAD(P)H as an electron donor
Paper: In Vivo Biosynthesis and Direct Incorporation of Noncanonical Amino Acids into Proteins. Jan Hendrik Illies, et al. Chembiochem. 2025 Sep 19;26(22). PMC12631008, S6
Pathway figure: Biotransformation of Tyr to DOPA (1), which is catalyzed by mouse tyrosine hydroxylase and requires molecular oxygen and the cofactor MH4
